CDK6
Type: protein
Organism: Homo sapiens
Identifier: Q00534
Protein name: Cyclin-dependent kinase 6

Curated causal relations that act on it:
- CDC25A (M-phase inducer phosphatase 1) up-regulates the activity of CDK6 by dephosphorylation at Tyr24 (AEIGEGAyGKVFKAR).
  Evidence (PMID 23429262; Homo sapiens, HEK-293 cell): Invalidation of CDK4 has no impact by itself on the cell proliferation, but invalidation of CDC25A prevents the dephosphorylation of CDK6 (Y24) and CDK4 (Y17) residues, and impedes their association with CCNDs.
- SAAL1 (Protein SAAL1) increases the expression of CDK6 by post transcriptional regulation (indirect).
  Evidence (PMID 30513680; Homo sapiens): This study was performed to elucidate the molecular function of the synoviocyte proliferation-associated in collagen-induced arthritis (CIA) 1/serum amyloid A-like 1 (SPACIA1/SAAL1) in mice CIA, an animal model of rheumatoid arthritis (RA), and human RA-synovial fibroblasts (RASFs). Expression levels of cdk6, but not cdk4, which are D-type cyclin partners, were downregulated by SPACIA1/SAAL1 siRNA at the post-transcriptional level. The CDK6, expression of which is up-regulated by the SPACIA1/SAAL1 expression, might be a critical factor in the exacerbation of CIA.
- MYC (Myc proto-oncogene protein) increases the expression of CDK6 by transcriptional regulation (indirect).
  Evidence (PMID 12835716; Homo sapiens, leukemia cell): The degradation of c-myc protein decreases the expression of the cell cycle regulators cdk4 and cdk6, which reversibly slows down the cell cycle.
- NUP98 Fusion (fusion protein) increases the expression of CDK6 by transcriptional regulation (indirect).
  Evidence (PMID 32344427; Homo sapiens): NUP98-fusion proteins directly regulate leukemia-associated gene expression programs in AML. CDK6 expression is under direct transcriptional control of NUP98-fusions and NUP98-fusion AML is particularly sensitive to CDK6 inhibition.
- CDKN1A (Cyclin-dependent kinase inhibitor 1) down-regulates CDK6 by binding.
  Evidence (PMID 7626805; Homo sapiens): P21cip1 is a cyclin-dependent kinase (cdk) inhibitor that is transcriptionally activated by p53 in response to dna damage.We Have explored the interaction of p21 with the currently known cdks. p21 effectively inhibits cdk2, cdk3, cdk4, and cdk6 kinases
- CDKN2A (Cyclin-dependent kinase inhibitor 2A) down-regulates CDK6 by binding.
  Evidence (PMID 16161044; Homo sapiens): In addition, cytoplasmic p16 bound cyclin dependent kinase (cdk)4/6, potentially indicating that p16 could have a function in the cytoplasm.
  Evidence (PMID 8891723; Homo sapiens): The first group, including p16ink4a, p15ink4b,p18ink4cand p19ink4d, is specific for the g1 cdks,cdk4and cdk6, inhibiting the kinase activity of cyclin d/cdk4-cdk6 complexes on prb.
- CDKN2C (Cyclin-dependent kinase 4 inhibitor C) down-regulates CDK6 by binding.
  Evidence (PMID 8891723; Homo sapiens): The first group, including p16ink4a, p15ink4b,p18ink4cand p19ink4d, is specific for the g1 cdks,cdk4and cdk6, inhibiting the kinase activity of cyclin d/cdk4-cdk6 complexes on prb.
- 4-(2,6-dichlorobenzamido)-N-(piperidin-4-yl)-pyrazole-3-carboxamide (chemical) down-regulates CDK6 by chemical inhibition.
  Evidence (Other; Homo sapiens; Selleck)
- alvocidib (chemical) down-regulates CDK6 by chemical inhibition.
  Evidence (Other; Homo sapiens; Selleck)
- alvocidib hydrochloride (chemical) down-regulates CDK6 by chemical inhibition.
  Evidence (Other; Homo sapiens; Selleck)
- palbociclib (chemical) down-regulates CDK6 by chemical inhibition.
  Evidence (Other; Homo sapiens; Selleck)